Curated chemical-gene interactions, Comparative Toxicogenomics Database
Organism: Homo sapiens

Interactions in context:
- AKR1C1 protein affects the metabolism of the compound metabolite (PMID 12604236)
- AKR1C2 protein affects the metabolism of the compound metabolite (PMID 12604236)
- AKR1C3 protein affects the metabolism of the compound metabolite (PMID 12604236)
- AKR1C4 protein affects the metabolism of the compound metabolite (PMID 12604236)

Compound: Pregnanes (MeSH D011278)
